Pathway figure: Coordinated changes in the expression of Wnt pathway genes following human and rat peripheral nerve injury
Paper: Coordinated changes in the expression of Wnt pathway genes following human and rat peripheral nerve injury. Arie C. van Vliet, et al. PLoS One. 2021;16(4):e0249748. PMC8043392, F11
Candidate Homo sapiens genes, from OCR of the figure and alias matching: RYK, CTNNB1, AXIN2, APC

Caption: A working model on how Wnt gene expression coincides with regenerative processes in the distal injured rat nerve. Red illustrates up-regulation. A, shows (early) denervated Schwann cells (bottom) as found in the injured distal peripheral nerve from 3-5d p.i. Schwann cells de-differentiate and produce Wnt4 and Wnt5b for autocrine and paracrine signalling, and possibly signal to arriving growth cones (top). B, shows recently regrown axons (top) at 14–28d p.i. together with Schwann cells (bottom) of the injured nerve. Schwann cells produce Wnt4 and Wnt5b to signal towards regenerating axons that have up-regulated multiple Wnt receptors including Ryk. Wnt5b and Wnt5 also mediate Schwann cell autocrine signalling, at 14d p.i. through altered Wnt receptor availability initiates differentiation and re-myelination due to activation of the β-catenin pathway as demonstrated by Axin2 up- regulation. C, exhibits the late regenerative response at 28–90d p.i., with regrown axons (top) and a re-myelinating Schwann cell (bottom). Re- myelinating Schwann cells still produce Wnt4 and Wnt5b but axons have returned their Wnt receptor expression to baseline. Schwann cells signal with Wnt ligands in an autocrine fashion to stimulate the β-catenin pathway as indicated by Axin2 up-regulation.
